Molecular mechanism underlying CE accumulation in ccRCC and suppression of cancer progression upon CE depletion
VHL mutation drives human clear cell renal cell carcinoma progression through PI3K/AKT-dependent cholesteryl ester accumulation. Shuo Zhang, et al. eBioMedicine. 2024 May;103(NA). PMC10999658, F7

Molecular mechanism underlying CE accumulation in ccRCC and suppression of cancer progression upon CE depletion. The schematic shows that VHL mutation activates PI3K/AKT/mTOR/SREBPs pathway in a HIFα-dependent manner. The excess free cholesterol (FC) is then esterified into CEs by SOAT-1 and stored into LDs. The red arrows indicate the consequences of CE depletion by avasimibe treatment. Inhibition of cholesterol esterification disturbs the cholesterol homeostasis by downregulations of SREBPs and lipoprotein uptake. Consequently, the reduced cholesterol level on cell membrane leads to downregulations of integrin and MAPK signaling pathways that further impair ccRCC progression

Candidate Homo sapiens genes, from OCR of the figure and alias matching: VHL, MTOR, SOAT1, CAV1
